PDGF-AB (Platelet-derived growth factor AB)
Signalling relations curated in SPIKE. Organism: Homo sapiens.
Heterodimer of the Platelet-derived growth factors A and B

Complex with members: PDGFA, PDGFB